Pathway figure: Multi‐modular engineering of Saccharomyces cerevisiae for high‐titre production of tyrosol and salidroside
Paper: Multi‐modular engineering of Saccharomyces cerevisiae for high‐titre production of tyrosol and salidroside. Huayi Liu, et al. Microb Biotechnol. 2021 Nov;14(6):2605-2616. PMC8601180, F2
Possible Homo sapiens genes, matched automatically to the figure's text: TAL1

Caption: (A) Schematic illustration of rewiring the metabolic pathway for improving supply of E4P. Cyan arrows represent the overexpressed genes. The abbreviations of metabolites and gene details were shown in Fig. . (B) Overview of genetic modifications of Module 3. Module 3 consists of Shikimate pathway and l‐tyrosine branch (the dashed boxes). Orange arrows indicate that the actions were tested. See Fig. legend regarding abbreviations of these metabolites. (C) Tyrosol production after engineering of module 2 and module 3. The fermentations were performed at 30 °C in 50 ml YPD medium in shake flasks. Titre of tyrosol was detected after 72 h fermentation. Error bars represent the standard deviation of three biological duplicates.
